Pro- and antitumoral effects of tumor-immune cell heterotypic GJICs
Mind the Gaps in Tumor Immunity: Impact of Connexin-Mediated Intercellular Connections. María Alejandra Gleisner, et al. Front Immunol. 2017;8:1067. PMC5585150, F1

Pro- and antitumoral effects of tumor-immune cell heterotypic GJICs. Gap junction (GJ)-mediated communications among tumor cells and immune cells can lead to pro-tumoral (left: 1–4, 11) or antitumoral (right: 5–10) consequences. 1: carcinoma–astrocyte interactions promote brain metastasis of breast and lung cancers through the passage of the second messenger cyclic guanosine monophosphate–adenosine monophosphate (cGAMP) from tumor cells to astrocytes via Cx43-GJs, the subsequent activation of the STING pathway and the production of IFN-α and TNF that act as paracrine signals promoting growth and chemoresistance of tumor cells. 2: GJ-mediated diffusion of pro-survival microRNAs (miRNAs) between mouse astrocytes and human lung cancer cells provides increased resistance to chemotherapy. Similarly, the transfer of miRNAs from glioma to astrocytes induces glioma invasion. 3: astrocytes reduce apoptosis in melanoma cells treated with different chemotherapeutic drugs by sequestering intracellular Ca2+via GJICs. 4: GJICs among glioblastoma cells and astrocytes contribute through uncharacterized mechanisms to the adhesion, migration, and invasion of tumor cells to the brain parenchyma. 5: GJ-mediated transfer of miRNAs from macrophages to hepatocellular carcinoma cell lines regulates gene expression of stathmin-1 and insulin-like growth factor-1 receptor and inhibits tumor cell proliferation. 6: Cx43 expression in melanoma cells allows for the transfer of preprocessed tumor associated antigens (TAAs) from melanoma cells to dendritic cells (DCs), improving DC-based tumor vaccination by increasing CD8+ T cell activation and antitumor immunity. 7: Cx43-GJs participate in melanoma antigen transfer and cross-presentation between human DCs, facilitating a more effective DC-mediated CD4+ T cell activation. 8: Cx43-GJs accumulate at the immunological synapse (IS) formed between DCs and melanoma-specific CD4+ T cells and natural killer (NK) cells, contributing to cell activation. 9: Cx43-GJs allow for the passage of TAA peptides from melanoma to autologous endothelial cells, inducing their cross-recognition and elimination by TAA-specific CD8+ T cells. 10: Cx43-GJs accumulate at the lytic IS formed between NK cells and melanoma cells, contributing to Ca2+ influx and granzyme-b (GrzmB)-mediated induction of apoptosis in the target cells. 11: Activation of autophagy in hypoxic melanoma cells causes the selective degradation of GJ-Cx43, impairing NK cell-mediated tumor cell killing.

Candidate Homo sapiens genes, from OCR of the figure and alias matching: CD4, IFNA1, TNF
Candidate Mus musculus genes, from OCR of the figure and alias matching: Cd4, Ifna1, Tnf, Ifna
